Butylated Hydroxytoluene
Sus scrofa, Comparative Toxicogenomics Database, MeSH D002084

Butylated Hydroxytoluene results in increased expression of mRNA:
- GCLC (PMID 9535746)

Effects on cell and tissue processes:
- Butylated Hydroxytoluene inhibits the reaction [Iron results in increased lipid catabolic process], in Stomach (PMID 3613839)
